# DnaJ-related protein SCJ1
KEGG ortholog K14002
Symbol: SCJ1

Pathways:
  Protein processing in endoplasmic reticulum (map04141)

Genes in model organisms:
  Saccharomyces cerevisiae (budding yeast): SCJ1
  Schizosaccharomyces pombe (fission yeast): scj1

Cross-references:
  COG: COG0484

References:
  Silberstein S et al. A role for the DnaJ homologue Scj1p in protein folding in the yeast endoplasmic reticulum. J Cell Biol 143:921-33 (1998) PMID:9817751
